MNXR95752: Aminoacetaldehyde oxidation

Reaction: NADH (MNXM10) + 2 H(+) (MNXM1) + glycine (MNXM29) = aminoacetaldehyde (MNXM2212) + NAD(+) (MNXM8) + H2O (WATER)
Mass and charge balanced.
Compounds:
- NADH (MNXM10; chebi:57945), C21H27N7O14P2, charge -2, SMILES NC(=O)C1=CN([C@@H]2O[C@H](COP(=O)([O-])OP(=O)([O-])OC[C@H]3O[C@@H](N4C=NC5=C4N=CN=C5N)[C@H](O)[C@@H]3O)[C@@H](O)[C@H]2O)C=CC1
- H(+) (MNXM1; mnx:PROTON), H, charge 1, SMILES [H+]
- glycine (MNXM29; chebi:57305), C2H5NO2, charge 0, SMILES [NH3+]CC(=O)[O-]
- aminoacetaldehyde (MNXM2212; chebi:58213), C2H6NO, charge 1, SMILES [NH3+]CC=O
- NAD(+) (MNXM8; chebi:57540), C21H26N7O14P2, charge -1, SMILES NC(=O)C1=CC=C[N+]([C@@H]2O[C@H](COP(=O)([O-])OP(=O)([O-])OC[C@H]3O[C@@H](N4C=NC5=C4N=CN=C5N)[C@H](O)[C@@H]3O)[C@@H](O)[C@H]2O)=C1
- H2O (WATER; mnx:WATER), H2O, charge 0, SMILES [H]O[H]

The same reaction in each source database:
- BiGG ALDD31 (Aminoacetaldehyde oxidation): Glycine + 2 H+ + Nicotinamide adenine dinucleotide - reduced = Aminoacetaldehyde + H2O H2O + Nicotinamide adenine dinucleotide
- BiGG ALDD31_1 (Aldehyde dehydrogenase aminoacetaldehyde NAD): Glycine + H+ + Nicotinamide adenine dinucleotide - reduced = H2O H2O + Nicotinamide adenine dinucleotide + Aminoacetaldehyde C2H5NO
- Rhea 81191: aminoacetaldehyde + NAD(+) + H2O = glycine + NADH + 2 H(+)
- ModelSEED rxn05735 (aldehyde dehydrogenase (aminoacetaldehyde, NAD); ALDD31; aminoacetaldehyde dehydrogenase): H2O + NAD + Aminoacetaldehyde = NADH + Glycine + 2 H+
- VMH AACGLYDH: Water + Nicotinamide adenine dinucleotide + Aminoacetaldehyde => 2 h + Nicotinamide adenine dinucleotide - reduced + Glycine
